HES1: innate immunity interactions
Curated in InnateDB. Organism: Homo sapiens.

- CDKN1C interacts with HES1 (physical association; CDKN1C dna). chromatin immunoprecipitation assay, hepatocyte, hepatoma cell line, PMID 22705236
- HES1 interacts with CEBPB (physical association; HES1 dna). chromatin immunoprecipitation assay, B cell, Burkitt lymphoma cell line, PMID 19487031
- HES1 interacts with ELAVL1 (physical association; HES1 rna). anti bait coimmunoprecipitation, epithelial cell, cervical cancer cell line, PMID 19322201
- HES1 interacts with SIRT1 (physical association). anti tag coimmunoprecipitation, epithelial cell, embryonic kidney cell line, PMID 12535671; affinity chromatography technology, PMID 12535671
- RBPJ interacts with HES1 (physical association; HES1 dna). chromatin immunoprecipitation assay, B cell, Burkitt lymphoma cell line, PMID 19487031
- SIRT1 physically interacts with HES1 (physical interaction). pull down, PMID 12535671